6-cis, 3-oxo-tridecenoyl-CoA (cpd31830) in ModelSEED biochemistry

formula C34H52N7O18P3S, charge -4, mass 971.802; SMILES CCCCCC/C=C\CCC(=O)CC(=O)SCCNC(=O)CCNC(=O)[C@H](O)C(C)(C)COP(=O)([O-])OP(=O)([O-])OC[C@H]1O[C@@H](n2cnc3c(N)ncnc32)[C@H](O)[C@@H]1OP(=O)([O-])[O-]; InChIKey FDXHXLPCLXEYSU-DXAZUOFZSA-J

Synonyms: 6Z, 3-oxo-tridecenoyl-CoA

MetaCyc CPD-15667

Formed in:
- Acetyl-CoA + 4-cis-undecenoyl-CoA <=> CoA + 6-cis, 3-oxo-tridecenoyl-CoA (rxn40881, EC 2.3.1.16)
- NAD + (3R)-hydroxy, 6-cis-tridecenoyl-CoA <=> NADH + H+ + 6-cis, 3-oxo-tridecenoyl-CoA (rxn42553)